Signaling of Human Frizzled Receptors to the Mating Pathway in Yeast
Signaling of Human Frizzled Receptors to the Mating Pathway in Yeast. Dietmar Dirnberger, et al. PLoS One. 2007;2(9):e954. PMC1978518, Figure 1

Shown is the situation for mating type a haploid yeast cells. Cells normally express the α-factor receptor Ste2p – Frizzled receptors are introduced by ectopic expression. Ste2p activation through its ligand α-factor leads to GDP-GTP exchange in the Gα protein Gpa1p, and dissociation of the heterotrimeric G protein. The resulting free βγ subunits trigger activation of a MAP kinase cascade leading to the transcription of pheromone-responsive genes such as FUS1, as well as to G1 growth arrest via inhibition of the cyclin-dependent kinase inhibitor FAR1 gene product. A mating pathway activation growth assay using wildtype yeast cells (MH272-1da) is shown bottom left. The strain was spotted in serial dilutions (∼1E4, 1E3, 1E2, 1E1 cells in duplicate) onto complete minimal medium, and treated with 1 µg α-factor spotted directly onto the yeast patches as indicated.

Candidate Homo sapiens genes, from OCR of the figure and alias matching: WNT2B, WNT9B, WNT11, WNT5A, STK24, WNT5B, WNT4, TPP1, WNT3A, WNT16, WNT3, WNT7B, FAR1, WNT10A, WNT9A, WNT1, WNT7A, WNT8A, WNT6, WNT2, WNT10B, WNT8B
